Data on one enzyme class from the literature (BRENDA)

Substrates and products:
- 16-methoxytabersonine + [reduced NADPH-hemoprotein reductase] + O2 -> (3R)-3-hydroxy-16-methoxy-1,2-didehydro-2,3-dihydrotabersonine + [oxidized NADPH-hemoprotein reductase] + H2O; Catharanthus roseus [Qu 2015]
- tabersonine + [reduced NADPH-hemoprotein reductase] + O2 -> (3R)-3-hydroxy-1,2-didehydro-2,3-dihydrotabersonine + [oxidized NADPH-hemoprotein reductase] + H2O; Catharanthus roseus [Qu 2015]

Source tissue:
- epidermis; Catharanthus roseus [Qu 2015]
- leaf; Catharanthus roseus [Qu 2015]

Enzyme: EC 1.14.14.50: tabersonine 3-oxygenase.
MetaCyc pathways: vindoline, vindorosine and vinblastine biosynthesis
Protein:
- CYP71D1V2 (I1TEM1) (cultivar Little Delicata); Catharanthus roseus [Qu 2015]
Names used:
- CYP71D1V2; Catharanthus roseus [Qu 2015]
- T3O; Catharanthus roseus [Qu 2015]

References:
[Qu 2015] Qu, Y.; Easson, M.L.; Froese, J.; Simionescu, R.; Hudlicky, T.; De Luca, V. Completion of the seven-step pathway from tabersonine to the anticancer drug precursor vindoline and its assembly in yeast (2015), Proc. Natl. Acad. Sci. USA, 112, 6224-6229 .